Reaction: 1-18:3-2-16:0-digalactosyldiacylglycerol (MNXM13873) + Acceptor (MNXM8975) + 2 H2O (WATER) = a reduced two electron carrier (MNXM36) + O2 (MNXM735438) + 1-18:2-2-16:0-digalactosyldiacylglycerol (MNXM9562)
Not balanced or not checked.
Compounds:
- 1-18:3-2-16:0-digalactosyldiacylglycerol (MNXM13873; metacycM:CPD-8162), C49H86O15, charge 0, SMILES CC/C=C\C/C=C\C/C=C\CCCCCCCC(=O)OC[C@H](CO[C@@H]1O[C@H](CO[C@@H]2O[C@H](CO)[C@H](O)[C@H](O)[C@H]2O)[C@H](O)[C@H](O)[C@H]1O)OC(=O)CCCCCCCCCCCCCCC
- Acceptor (MNXM8975; keggC:C00028)
- H2O (WATER; mnx:WATER), H2O, charge 0, SMILES [H]O[H]
- a reduced two electron carrier (MNXM36; metacycM:Donor-H2), H4*, charge 0, SMILES [H][*]([H])([H])[H]
- O2 (MNXM735438; chebi:15379), O2, charge 0, SMILES O=O
- 1-18:2-2-16:0-digalactosyldiacylglycerol (MNXM9562; metacycM:CPD-8161), C49H88O15, charge 0, SMILES CCCCC/C=C\C/C=C\CCCCCCCC(=O)OC[C@H](CO[C@@H]1O[C@H](CO[C@@H]2O[C@H](CO)[C@H](O)[C@H](O)[C@H]2O)[C@H](O)[C@H](O)[C@H]1O)OC(=O)CCCCCCCCCCCCCCC

The same reaction in each source database:
- MetaCyc: 1-18:2-2-16:0-digalactosyldiacylglycerol + dioxygen + a reduced two electron carrier => 1-18:3-2-16:0-digalactosyldiacylglycerol + 2 H2O + an oxidized electron carrier
- ModelSEED: O2 + 1-18:2-2-16:0-digalactosyldiacylglycerol + Donor-H2 = 2 H2O + Acceptor + 1-18:3-2-16:0-digalactosyldiacylglycerol

Names: sn-2 acyl-lipid omega-3 desaturase (ferredoxin)
EC numbers: 1.14.19.35 (sn-2 acyl-lipid omega-3 desaturase (ferredoxin))
Source identifiers: MetaCyc RXN-8364, ModelSEED rxn46136
MetaNetX MNXR122288
